Curated chemical-gene interactions, Comparative Toxicogenomics Database
Organism: Caenorhabditis elegans

Interactions in context:
- SER-1 protein results in increased susceptibility to the compound (PMID 15654117)
- SER-4 protein results in increased susceptibility to the compound (PMID 15654117)

Compound: Imipramine (MeSH D007099)
